MIBiG BGC0002981: Lasso peptide MS-271

Organism: Streptomyces sp MS-271  (NCBI taxon 1931)
Biosynthetic class: ribosomal, RiPP (RiPP type Lasso peptide)
Locus: LC381634.1, positions 1-28457. Evidence linking the locus to the compound: Heterologous expression [doi:10.1039/d0sc06308h, doi:10.1002/cbic.201800315, doi:10.1038/s41467-023-40232-x]
Annotation: completeness complete, quality low, entry pending.

Compounds
- Lasso peptide MS-271: class Macrocyclic; structure evidence: Mass spectrometry [doi:10.1039/d0sc06308h]

Genes, in cluster order
- BBD82028.1 (639 aa, + strand): IclR family transcriptional regulator. predicted role: regulatory
- BBD82029.1 (526 aa, - strand): MSF transporter. predicted role: transport
- BBD82030.1 (249 aa, + strand): TetR/AcrR family transcriptional regulator. predicted role: regulatory
- BBD82031.1 (557 aa, - strand): hypothetical protein
- BBD82032.1 (266 aa, - strand): hypothetical protein
- BBD82033.1 (154 aa, + strand): hypothetical protein
- BBD82034.1 (137 aa, + strand): hypothetical protein
- BBD82035.1 (131 aa, - strand): hypothetical protein
- mslR1 (BBD82036.1; 230 aa, - strand): LuxR family transcriptional regulator. predicted role: regulatory
- mslG (BBD82037.1; 377 aa, + strand): sensor histidine kinase. predicted role: regulatory
- mslD1 (BBD82038.1; 307 aa, + strand): ABC transporter. predicted role: transport
- mslD2 (BBD82039.1; 250 aa, + strand): ABC transporter
- mslA (BBD82040.1; 42 aa, + strand): MS-271 precursor peptide
- mslC (BBD82041.1; 613 aa, + strand): asparagine synthetase. predicted role: biosynthetic; domains Asn_synthase
- mslB1 (BBD82042.1; 87 aa, + strand): PqqD family protein. predicted role: biosynthetic, additional; domains Lasso_Fused_RRE, Stand_Alone_Lasso_RRE, PF05402
- mslB2 (BBD82043.1; 156 aa, + strand): cysteine protease. predicted role: biosynthetic; domains PF13471
- mslD3 (BBD82044.1; 321 aa, + strand): ABC transporter. predicted role: transport
- mslD4 (BBD82045.1; 289 aa, + strand): ABC transporter. predicted role: transport
- mslE (BBD82046.1; 181 aa, + strand): DoxX family protein
- mslF (BBD82047.1; 246 aa, + strand): protein disulfide isomerase
- mslH (BBD82048.1; 440 aa, + strand): hypothetical protein
- mslR2 (BBD82049.1; 224 aa, + strand): LuxR family transcriptional regulator. predicted role: regulatory
- BBD82050.1 (131 aa, + strand): hypothetical protein
- BBD82051.1 (447 aa, + strand): hypothetical protein
- BBD82052.1 (551 aa, + strand): hypothetical protein

References: doi:10.1039/d0sc06308h, doi:10.1002/cbic.201800315, doi:10.1038/s41467-023-40232-x